Reaction: 10-methyl-3-oxo-undecanoyl-ACP + NADPH = 10-methyl-3-hydroxy-undecanoyl-ACP + NADP(+)
Not balanced or not checked.
Compounds:
- 10-methyl-3-oxo-undecanoyl-ACP (MNXM1091487; biggM:10m3ouACP)
- NADPH (MNXM738702; chebi:57783), C21H26N7O17P3, charge -4, SMILES NC(=O)C1=CN([C@@H]2O[C@H](COP(=O)([O-])OP(=O)([O-])OC[C@H]3O[C@@H](N4C=NC5=C4N=CN=C5N)[C@H](OP(=O)([O-])[O-])[C@@H]3O)[C@@H](O)[C@H]2O)C=CC1
- 10-methyl-3-hydroxy-undecanoyl-ACP (MNXM1091488; biggM:10m3uACP)
- NADP(+) (MNXM5; chebi:58349), C21H25N7O17P3, charge -3, SMILES NC(=O)C1=CC=C[N+]([C@@H]2O[C@H](COP(=O)([O-])OP(=O)([O-])OC[C@H]3O[C@@H](N4C=NC5=C4N=CN=C5N)[C@H](OP(=O)([O-])[O-])[C@@H]3O)[C@@H](O)[C@H]2O)=C1

The same reaction in each source database:
- BiGG: Nicotinamide adenine dinucleotide phosphate + 10-methyl-3-hydroxy-undecanoyl-ACP = H+ + Nicotinamide adenine dinucleotide phosphate - reduced + 10-methyl-3-oxo-undecanoyl-ACP

Names: 10-methyl-3-oxo-undecanoyl-ACP NADP oxidoreductase

Source identifiers: BiGG 10M3OUO
MetaNetX MNXR153749
